# Nox4 (NADPH oxidase 4)

Organism: Mus musculus
Source: PhosphoSitePlus regulatory sites

Modified sites with a known effect (1):
- Y566 phosphorylation: LSNRNNSyGTKFEYN | function: molecular association, regulation; enzymatic activity, inhibited | protein binding: CYBA (disrupted) | PMID 27525436

Protein type: Cell cycle regulation; EC 1.6.3.-; Membrane protein, integral; Membrane protein, multi-pass; Nucleolus; Oxidoreductase
UniProt: Q9JHI8
